Choline kinase alpha (CHKA, UniProt P35790)

Organism: Homo sapiens
EC: 2.7.1.32;2.7.1.82

Reactions catalysed
Choline => Phosphorylcholine

Function
Has a key role in phospholipid biosynthesis and may contribute to tumor cell growth. Catalyzes the first step in phosphatidylcholine biosynthesis. Contributes to phosphatidylethanolamine biosynthesis. Phosphorylates choline and ethanolamine. Has higher activity with choline.